Organism: Escherichia coli O8 (strain IAI1)

Sub-pathway: glycine from L-serine
Step 1 of 1: Serine hydroxymethyltransferase, gene glyA (ECIAI1_2604), UniProt B7M8A7, EC 2.1.2.1
  (6R)-5,10-methylene-5,6,7,8-tetrahydrofolate + glycine + H2O = (6S)-5,6,7,8-tetrahydrofolate + L-serine [RHEA:15481]
  Cofactors: pyridoxal 5'-phosphate
  Location: Cytoplasm
  Evidence for the pathway: by sequence model

Pathway: glycine biosynthesis (amino-acid biosynthesis) in Escherichia coli O8 (strain IAI1).
